DADLE
Type: peptide

Targets:
- δ receptor [Oprd1] (agonist, full agonist; pKi 9.1; mouse; PMID 8114680)
- δ receptor [OPRD1] (agonist, full agonist; pKi 9.2; human; PMID 9686407)
- μ receptor [OPRM1] (agonist, full agonist; pKi 8.7; human; PMID 9686407)